Increase, DNA damage leads to Increase, Oocyte apoptosis
Key event relationship 2382, AOP-Wiki
Upstream event: Increase, DNA damage
Downstream event: Increase, Oocyte apoptosis

Part of:
- Deposition of ionizing energy leads to population decline via impaired meiosis (AOP 396)